Pathway figure: Trx-ASK1 pathway of ROS mediated regulation of the p38 MAPK stress response pathway
Paper: Dermal fibroblasts from long-lived Ames dwarf mice maintain their in                         vivo resistance to mitochondrial generated reactive oxygen species (ROS). Ching-Chyuan Hsieh, et al. Aging (Albany NY). 2009 Sep;1(9):784-802. PMC2815737, F1

Caption: The proposed hypothesis states that (a) the increased level of mitochondrial generated ROS in aged tissues/cells results in a locked-in cycle of ROS production and the amplification of oxidative stress signaling (p38 MAPK/SAPK-JNK). The chronic increase of endogenous levels of ROS stabilizes the increased basal, intrinsic changes in activity of regulators of the stress response which is the basis for the development of a state-of-chronic-stress and progressive decline in tissue function. (b) Longevity and resistance to oxidative stress is associated with the elevated levels of the (SH)2Trx-ASK1 complex which attenuates the activity of stress response signaling pathways (p38 MAPK/SAPK-JNK). The levels of the (SH)2Trx-ASK1 complex decrease as the levels of endogenous ROS increase in aging tissues. In long-lived mouse models the levels of the complex are elevated and part of the resistance to oxidative stress.
